FOXO1 regulates activation and function of dendritic cells
Mucosal Immunity and the FOXO1 Transcription Factors. Dana T. Graves, et al. Front Immunol. 2019;10:2530. PMC6896163, F2

FOXO1 regulates activation and function of dendritic cells. (A) FoxO1 nuclear localization is stimulated by activation of the MAP kinase pathway (JNK, p38, and ERK). In the nucleus FOXO1 affects DC function by increasing expression of genes such as ICAM1, CCR7, APRIL, BLYS, IL-1-β, IL-6, IL12, IFN-γ, TNF-α, and αvβ3. The change in gene expression promotes DC homing to the lymph nodes, antigen presentation, DC activation of T-and B- cells, and inflammation. (B) Cytokine receptors and pattern recognition receptors such as toll-like receptors (TLRs) stimulate activation of FOXO1 through the MAP kinase pathway. Activated FOXO1 can bind to the promoter region of target genes and regulate transcription. AKT is a major downstream target of PI3K that functions as a negative regulator of FOXO1. Stimulation of mTOR activates AKT to inhibit FoxO1 activity, which has been proposed to prevent a hyperinflammatory response.

Text mining of the figure suggests these Homo sapiens genes: TLR4, ICAM1, CCR7, FOXO1, RICTOR, MTOR
